SynGO synapse annotation of Gpr158
Organism: Mus musculus
Type: Gene Ontology causal activity model
Rationale: Figure 2G: Subcellular fractionation followed by Western Blot analysis show that GPR158 is strongly enriched in the Triton-insoluble fraction containing PSD95, suggesting a postsynaptic localization. Figure 2H: In utero electroporation of embryonic day E15.5 mouse embryos was used to express a GFP reporter and HA-tagged GPR158 (GFP-T2A-HA-GPR158) in CA3 pyramidal neurons and imaged sparsely transduced cells using structured illumination microscopy (SIM) at P21. HA-GPR158 displayed a specific, punctate distribution that was restricted to the proximal portion of GFP-labeled CA3 apical dendrites. Figure 2I: HA-GPR158 puncta localize to the heads of thorny excrescences. Not all spines display detectable HA immunofluorescence. Taken together, the results show that GPR158 is enriched in the PSD. Based on the known transmembrane topology of this protein (e.g. PMID: 34793198), "integral component of ... membrane" term was selected.. Experimental description: P21 WT rat brains were homogenized for subcellular fractionation antibodies: AB_10762838, AB_2113957 GPR158 KO (Gpr158tm1(KOMP)Vlcg) mouse used for antibody specificity control GFP-T2A-HA-GPR158 construct expressed for SIM microscopy
Gene products: Gpr158

Annotated activities:
1. activity of Gpr158 [cell fractionation, immunodetection assay, knockout, qualitative western immunoblotting, super-resolution microscopy: PMID 30290982]
   occurs in: postsynaptic density membrane [PMID 30290982]